Protein complexes predicted from mass spectrometry experiments, hu.MAP 3.0, confidence level 2 of 6 (1 is the highest)
Organism: Homo sapiens

Complex 07069.1: UQCRQ, NDUFS5, NDUFB8
Complex 07070.1: HOXC8, TTLL4, MAPK8IP1
Complex 07071.1: BCL10, DHX40
Complex 07072.1: ARL6IP4, USP42
Complex 07073.1: ZNF609, ZMYM3, ZMYM4, ADNP, ZMYM2
Complex 07074.1: ICOSLG, CLCN3, CYP26B1
Complex 07075.1: GJB7, GPRIN1, UBTD1, PAG1, PROCR, EFR3B
Complex 07076.1: ZNF418, GPCPD1
Complex 07077.1: EIF4E1B, EIF4E, EIF4EBP1, EIF4EBP2
Complex 07078.1: F13A1, ABCA12, PDLIM2, COXFA4L3, MBNL1, MBNL3
Complex 07079.1: USP37, MRRF, FZR1
Complex 07080.1: XRCC6, XRCC5, LIG4, WRN, CHD1L
Complex 07081.1: PIK3CD, IRS2
Complex 07082.1: CCDC47, PELO, SUCLA2, SAMHD1
Complex 07083.1: TANC1, UTP6
Complex 07084.1: USP9Y, ZNF253, FAXC, PGBD2, TEX2, PGBD1
Complex 07085.1: CDNF, LYRM4, NFS1
Complex 07086.1: NAGLU, OSBPL5
Complex 07087.1: FCHSD2, DNMBP, SNX33
Complex 07088.1: CYP2C8, CYP2C9, CYP2C18, CYP2C19, SLC75A1, AACS, TMEM260
Complex 07089.1: CBX5, CBX1, CBX3, ADNP2, ZNF280C, SUV39H2
Complex 07090.1: LONP1, DALRD3, SAXO5
Complex 07091.1: TAX1BP1, RABGEF1
Complex 07092.1: MAP7D1, HASPIN
Complex 07093.1: PAGE1, DGUOK
Complex 07094.1: SEMA4F, ST3GAL6
Complex 07095.1: CD6, VEZF1, PTRH1, DZIP1, DZIP1L, MYNN
Complex 07096.1: RBM25, JMJD6, PUF60
Complex 07097.1: INHBA, BDKRB2, SMIM5, GINM1
Complex 07098.1: MAGOH, NKAPD1, PNN, RBM8A
Complex 07099.1: TLDC2, ATP6V1G1, RAPGEF3, ATP6V1B1, ATP6V1B2, ATP6V1C1, ATP6V1E1, ATP6V1A, ATP6V1F, ATP6V1C2, NCOA7, ATP6V1E2, ATP6V1G3, ROGDI, TBC1D24, DMXL1, WDR7, ATP6V1D
Complex 07100.1: COL5A2, COL5A1
Complex 07101.1: EPHA1, ESPNL, USP34, DYNC2H1, DYNC2LI1, SMG1, WDR13, RELCH
Complex 07102.1: B3GALT2, IGF2R, ABCE1, DSC2
Complex 07103.1: ZNF616, ZNF841, ZNF761, CUL9, UBE2F, MRI1
Complex 07104.1: HNRNPF, HNRNPH2
Complex 07105.1: EFCAB7, TTC23, TTC23L
Complex 07106.1: MPDZ, YAP1, AMOT, AMOTL1, PALS1, AMOTL2
Complex 07107.1: AREG, LDLRAD1, DUOX1
Complex 07108.1: ATP1B1, MAIP1, NDRG3
